EC 4.4.1.1: cystathionine gamma-lyase (BRENDA) (part 2 of 9)
Reaction: 2-aminobut-2-enoate = 2-iminobutanoate

Protein (continued):
- Cth (Q8VCN5); Mus musculus [Ishii 2004, Tamizhselvi 2008, Leucker 2017, Nandi 2017]
- Cth (Q9EQS4); Rattus norvegicus [Yang 2004]
- ctl1 (B3TNN8), ctl2 (B3TNN9) (strain ATCC 334); Lacticaseibacillus casei [Irmler 2009]
- CYS3 (P31373) (CYS3, SF1-1C, and YPH500); Saccharomyces cerevisiae [Hiraishi 2008]
- LCD (Q9M1R1); Arabidopsis thaliana, Arabidopsis thaliana Col-0 [Jin 2011]
- LMJF_35_3230 (E9AFE7) (gene LmjF35.3230 or Lmj_CGL); Leishmania major [Giordana 2014]
- mecB (B2LXT6); Aspergillus nidulans [Wrobel 2008]
- metB (Q5H4T8); Xanthomonas oryzae pv. oryzae [Ngo 2008]
- metC (A2RM21) (ssp. cremoris MG1363, recombinant protein); Lactococcus lactis [Dobric 2000]
- Q96VU7 (gene cys-16+); Neurospora crassa, Neurospora crassa 74OR23-1a [Reveal 2012]
- TGVEG_312930 (B6K8Y1); Toxoplasma gondii, Toxoplasma gondii ATCC 50861 [Maresi 2018]

Reaction and mechanism:
- L-cystathionine + H2O = L-cysteine + 2-oxobutanoate + NH3 (mechanism); Lactococcus lactis, Saccharomyces cerevisiae [Dobric 2000, Yamagata 2003]
- L-cystathionine + H2O = L-cysteine + 2-oxobutanoate + NH3 (the active site consists of two subsites. One recognizes the L-form of amino acids and the other shows affinity for thiol compounds with a carbonyl group); Streptomyces phaeochromogenes [Kanzaki 1987]

Natural substrates and products:
- catalyzes the second step in the reverse-transsulfuration pathway, which is essential for the metabolic interconversion of the sulfur-containing amino acids cysteine and methionine; Xanthomonas oryzae pv. oryzae [Ngo 2008]
- cysteine desulfhydrase in Rhodobacter sphaeroides can produce sulfide under aerobic conditions and precipitate metal sulfide complexes on the cell wall; Cereibacter sphaeroides [Bai 2008a]
- enzyme activity is required for high-level cephalosporin biosynthesis but not for low-level production of the antibiotic; Acremonium chrysogenum, Acremonium chrysogenum C10 / ATCC 48272 [Liu 2001]
- enzyme responsible for amino acid catabolism; Limosilactobacillus fermentum, Limosilactobacillus fermentum DT41 [Smacchi 1998]
- hydrogen sulfide is a gas signalling molecule which is produced endogenously from L-cysteine; Homo sapiens, Rattus norvegicus [Patel 2009]
- responsible for the formation of nanocrystals; Rhodopseudomonas palustris [Bai 2008b]
- L-cystathione + H2O -> L-cysteine + NH3 + 2-oxobutanoate; Saccharomyces cerevisiae, Lactococcus lactis, Limosilactobacillus fermentum, Limosilactobacillus reuteri, Geotrichum candidum [Gente 2007]
- L-cystathionine + H2O -> 2-oxobutyrate + L-cysteine + NH3; Rattus norvegicus [Bridges 2012]
- L-cystathionine + H2O -> L-cysteine + 2-oxobutanoate + NH3; Neurospora crassa, Neurospora crassa 74OR23-1a, Escherichia coli, Rattus norvegicus, Gymnopilus dilepis [Reveal 2012, Asimakopoulou 2013, Araki 2023, Yao 2022]
- L-cystathionine + H2O -> L-homocysteine + pyruvate + NH3; Mus musculus, Rattus norvegicus, Saccharomyces cerevisiae, Lactococcus lactis, Limosilactobacillus fermentum, Limosilactobacillus reuteri, Geotrichum candidum, Lacticaseibacillus casei, Homo sapiens [Akahoshi 2006, Gente 2007, Li 2010, Irmler 2009, Wang 2009, Kandil 2010]
- L-cystathionine + H2O <=> L-cysteine + 2-oxobutanoate + NH3; Saccharomyces cerevisiae, Homo sapiens, Rattus norvegicus, Rattus norvegicus Sprague-Dawley, Leishmania mexicana, Leishmania major, Cerebratulus marginatus [Hopwood 2014, Manna 2014, Giordana 2014, Chernyshev 2014]
- L-cysteine + H2O -> H2S + pyruvate + NH3; Saccharomyces cerevisiae, Escherichia coli, Homo sapiens, Rattus norvegicus, Rattus norvegicus Sprague-Dawley, Cerebratulus marginatus [Hopwood 2014, Asimakopoulou 2013, Manna 2014, Chernyshev 2014]
- L-cysteine + H2O -> sulfide + NH3 + pyruvate; Rattus norvegicus, Lacticaseibacillus casei [Li 2009, Irmler 2009]
- L-cystine + H2O -> cysteine persulfide + pyruvate + NH3; Rattus norvegicus [Araki 2023]
- L-cystine + H2O -> pyruvate + NH3 + L-thiocysteine; Rattus norvegicus [Bridges 2012]
- L-homoserine + H2O -> 2-oxobutanoate + NH3 + H2O; Lacticaseibacillus casei [Irmler 2009]
- L-homoserine -> 2-oxobutyrate + NH3 (the hydrolysis reaction is balanced by elimination of H2O, the net reaction does not include an H2O term); Rattus norvegicus [Bridges 2012]

Substrates and products:
- Glu333 of cystathionine gamma-lyase acts as a determinant of specificity, it interacts with the distal amine moiety of L-cystathionine, which is not present in the alternative substrate O-acetyl-L-serine. Catalytic efficiency of the yeast enzyme for alpha,gamma-elimination of O-succinyl-L-homoserine, which possesses a distal carboxylate, but lacks an amino group, is 300fold lower than that of the physiological L-cystathionine substrate and 260fold higher than that of L-Hcys, which lacks both distal polar moieties. Proposed polar contacts of the yCGL active site that interact with or are influenced by E48 and E333 overview; Saccharomyces cerevisiae [Hopwood 2014]
- activity decreases in the following order of substrates: L-cystathione, L-djenkolic, L-cystine, L-cysteine, L-methionine, L-serine; Limosilactobacillus reuteri [De Angelis 2002]
- enzyme is able to demethiolate methionine into methanethiol; Oenococcus oeni, Oenococcus oeni R1105 [Knoll 2011]
- no activity with L-methionine; Rattus norvegicus [Bridges 2012]
- the Streptomyces enzyme has a lower substrate specificity than the rat-liver one; Rattus norvegicus, Streptomyces phaeochromogenes [Kanzaki 1987]
- (DL)-homocysteine -> H2S + ?; Oenococcus oeni, Oenococcus oeni R1105 [Knoll 2011]
- 3-chloro-2-aminobutanoate -> ?; Neurospora sp. [Flavin 1971]
- 3-chloro-DL-alanine + H2O -> NH3 + ?; Streptococcus anginosus [Yoshida 2002b]
- alpha,beta-diaminopropionate -> ? (beta,gamma-elimination); Rattus norvegicus [Braunstein 1984]
- beta-chloro-L-Ala -> ? (alpha,beta-elimination); Streptomyces phaeochromogenes [Nagasawa 1984]
- beta-chloro-L-Ala -> ? (alpha,gamma-elimination); Streptomyces phaeochromogenes [Nagasawa 1984]
- beta-chloro-L-alanine + H2O -> pyruvate + NH3 + HCl; Treponema denticola, Rattus norvegicus [Cellini 2005, Cellini 2004, Araki 2023]
- beta-methylcystine -> ?; Neurospora sp. [Flavin 1971]
- cysteine -> H2S; Brassica napus [Bloem 2004]
- D-alanine + H2O -> ?; Treponema denticola [Cellini 2004]
- D-Cys + D-homoserine -> D-cystathionine; Streptomyces phaeochromogenes [Kanzaki 1987]
- D-Cys + L-homoserine -> D-allocystathionine; Rattus norvegicus, Streptomyces phaeochromogenes [Kanzaki 1987, Kanzaki 1986]
- D-Cys + L-homoserine -> D-allocystathionine (at 318% of the activity with L-homocysteine and L-cysteine); Streptomyces phaeochromogenes [Kanzaki 1987]
- D-Cys + L-homoserine -> D-allocystathionine (gamma-replacement); Streptomyces phaeochromogenes [Nagasawa 1987, Kanzaki 1987]
- djenkolic acid -> ?; Neurospora sp., Rattus norvegicus, Toxoplasma gondii, Toxoplasma gondii ATCC 50861 [Flavin 1971, Matsuo 1958b, Maresi 2018]
- djenkolic acid -> ? (L-djenkolic acid); Limosilactobacillus fermentum [Smacchi 1998]
- djenkolic acid -> ? (alpha,beta-elimination); Streptomyces phaeochromogenes [Nagasawa 1984]
- djenkolic acid -> ? (alpha-gamma-elimination); Streptomyces phaeochromogenes [Nagasawa 1984]
- djenkolic acid -> ? (beta,gamma-elimination); Rattus norvegicus [Braunstein 1984]
- DL-cystathionine + H2O -> L-cysteine + 2-oxobutanoate + NH3; Aspergillus carneus, Aspergillus carneus KF723837 [El-Sayed 2015b]
- DL-cystathionine + H2O -> L-cysteine + NH3 + 2-oxobutanoate; Streptococcus anginosus [Yoshida 2002b]
- DL-cystathionine -> ?; Aspergillus nidulans [Wrobel 2008]
- DL-vinylglycine -> ? (alpha,beta-elimination); Streptomyces phaeochromogenes [Nagasawa 1984]
- DL-vinylglycine -> ? (alpha,gamma-elimination); Streptomyces phaeochromogenes [Nagasawa 1984]
- homocysteine -> ? (beta,gamma-elimination); Rattus norvegicus [Braunstein 1984]
- L-alanine + H2O -> ?; Treponema denticola [Cellini 2004]
- L-Cys + D-homoserine -> L-allocystathionine; Streptomyces phaeochromogenes [Kanzaki 1987]
- L-Cys -> H2S + NH3 + pyruvate; Rattus norvegicus, Limosilactobacillus fermentum, Treponema denticola, Treponema denticola LC-67, Treponema denticola ATCC 35404, Oenococcus oeni, Oenococcus oeni R1105 [Matsuo 1958b, Smacchi 1998, Chu 1999, Knoll 2011]
- L-Cys -> H2S + NH3 + pyruvate (alpha,beta-elimination); Rattus norvegicus, Lactococcus lactis [Braunstein 1984, Bruinenberg 1997]
- L-cystathione + H2O -> L-cysteine + NH3 + 2-oxobutanoate; Streptococcus mutans, Streptococcus salivarius, Streptococcus oralis, Streptococcus sobrinus, Streptococcus gordonii, Streptococcus anginosus, Limosilactobacillus reuteri, Homo sapiens [Yoshida 2002a, De Angelis 2002, Bhattacharjee 2017]
- L-cystathionine + H2O -> ?; Neurospora sp., Neurospora sp. ATCC -10816, Rattus norvegicus, Mus musculus, Homo sapiens [Flavin 1971, Matsuo 1958b, Bikel 1978, Steegborn 1999]
- L-cystathionine + H2O -> ? (beta,gamma-elimination); Rattus norvegicus [Braunstein 1984]
- L-cystathionine + H2O -> L-cysteine + 2-oxobutanoate + NH3; Neurospora sp., Neurospora sp. ATCC -10816, Streptococcus mutans, Streptococcus salivarius, Streptococcus oralis, Streptococcus sobrinus, Streptococcus gordonii, Streptococcus anginosus, Mus musculus, Ambystoma tigrinum, Homo sapiens, Pseudomonas aeruginosa, Oenococcus oeni, Oenococcus oeni R1105, Aspergillus fumigatus, Aspergillus fumigatus ATCC MYA-4609, Toxoplasma gondii, Toxoplasma gondii ATCC 50861 [Flavin 1971, Yoshida 2002a, Pong 2007, Diwakar 2007, Vermeij 1999, Zhu 2008, Mancardi 2009, Chiku 2009, Stipanuk 2010, Huang 2009, Gadalla 2010, Kraus 2009, Knoll 2011, El-Sayed 2015a, Maresi 2018]
- L-cystathionine + H2O -> L-cysteine + 2-oxobutanoate + NH3 (alpha,gamma-elimination); Streptomyces phaeochromogenes, Limosilactobacillus fermentum, Limosilactobacillus fermentum DT41, Lactococcus lactis [Nagasawa 1987, Kanzaki 1986, Smacchi 1998, Bruinenberg 1997, Nagasawa 1984]
- L-cystathionine + H2O -> L-cysteine + ?; Homo sapiens [Perna 2009]
- L-cystathionine + H2O -> L-cysteine + NH3 + 2-oxobutanoate; Lactococcus lactis, Saccharomyces cerevisiae, Mus musculus, Oncorhynchus mykiss, Homo sapiens [Dobric 2000, Yamagata 2003, Ishii 2004, Okuno 2005, Goto 2005, Sun 2009]
- L-cystathionine + H2O -> L-homocysteine + pyruvate + NH3; Limosilactobacillus fermentum, Limosilactobacillus fermentum DT41, Treponema denticola, Treponema denticola LC-67, Treponema denticola ATCC 35404, Saccharomyces cerevisiae, Rattus norvegicus, Mus musculus, Homo sapiens, Corynebacterium ammoniagenes, Oenococcus oeni, Oenococcus oeni R1105 [Smacchi 1998, Chu 1999, Farsi 2009, Chang 2010, Zhu 2010, Singh 2009, Lee 2009a, Knoll 2011]
- L-cystathionine + H2O -> L-homocysteine + pyruvate + NH3 (alpha,beta-elimination); Streptomyces phaeochromogenes [Nagasawa 1984]
- L-cystathionine + H2O <=> L-cysteine + 2-oxobutanoate + NH3; Aspergillus nidulans [Wrobel 2008]
- L-cysteine + H2O -> sulfide + NH3 + pyruvate; Streptococcus mutans, Streptococcus salivarius, Streptococcus oralis, Streptococcus sobrinus, Streptococcus gordonii, Streptococcus anginosus, Saccharomyces cerevisiae, Limosilactobacillus reuteri, Treponema denticola, Rattus norvegicus, Cutaneotrichosporon jirovecii, Oncorhynchus mykiss, Danio rerio, Homo sapiens, Cereibacter sphaeroides, Rhodopseudomonas palustris, Sus scrofa, Mus musculus, Oryctolagus cuniculus, Arabidopsis thaliana [Yoshida 2002a, Yamagata 2002, De Angelis 2002, Yoshida 2002b, Cellini 2005, Cellini 2004, Yang 2004, Hassan 2007, Olson 2008, Perry 2009, Feng 2009, Zhu 2008, Bai 2008a, Wang 2008, Bai 2008b, Chen 2009, Bucci 2008, Monjok 2008, Sun 2009, Webb 2008, Wu 2009, Kulkarni 2009, Lee 2008, Patel 2009, Bauer 2010]
- L-cysteine + H2O -> sulfide + NH3 + pyruvate; further papers [Mancardi 2009, Zhu 2010, Zhong 2009, Ohia 2010, Martin 2010, Tripatara 2009, Nishimura 2009, Chiku 2009, Singh 2009, Elsey 2010, Stipanuk 2010, Huang 2009, Gadalla 2010, Xia 2009, Srilatha 2009, Kang 2009, Lee 2009b, Alvarez 2009, d’Emmanuele di Villa Bianca 2009, Taniguchi 2009]
- L-cysteine + H2O -> sulfide + NH3 + pyruvate (15% of activity compared to cystathionine); Lactococcus lactis [Dobric 2000]
- L-cysteine + H2O -> sulfide + NH3 + pyruvate (product: measurement of hydrogen sulfide production); Mus musculus, Mus musculus C57/BL6 [Linden 2008]
- L-cysteine + L-cysteine -> H2S + L-lanthionine; Homo sapiens [Chiku 2009]
- L-cysteine + L-cysteine -> L-lanthionine + H2S; Homo sapiens [Singh 2009]
- L-cysteine -> H2S + NH3 + pyruvate; Neurospora sp., Neurospora sp. ATCC -10816, Mus musculus [Flavin 1971, Flavin 1964, Gadalla 2010]
- L-cysteine -> H2S + NH3 + pyruvate (best substrate); Limosilactobacillus fermentum, Limosilactobacillus fermentum DT41 [Smacchi 1998]
- L-cysteine -> H2S + NH3 + pyruvate (poor substrate); Toxoplasma gondii, Toxoplasma gondii ATCC 50861 [Maresi 2018]

References:
[Braunstein 1984] Braunstein, A.E.; Goryachenkova, E.V. The beta-replacement-specific pyridoxal-P-dependent lyases (1984), Adv. Enzymol. Relat. Areas Mol. Biol., 56, 1-89.
[Nagasawa 1987] Nagasawa, T.; Kanzaki, H.; Yamada, H. Cystathionine gamma-lyase from Streptomyces phaeochromogenes (1987), Methods Enzymol., 143, 486-492.
[Flavin 1971] Flavin, M.; Slaughter, C. gamma-Cystathionase (Neurospora) (1971), Methods Enzymol., 17B, 433-439.
[Kanzaki 1987] Kanzaki, H.; Nagasawa, T.; Yamada, H. Insight into the active site of Streptomyces cystathionine gamma-lyase based on the results of studies on its substrate specificity (1987), Biochim. Biophys. Acta, 913, 45-50.
[Flavin 1964] Flavin, M.; Segal, A. Purification and properties of the cystathionine gamma-cleavage enzyme of Neurospora (1964), J. Biol. Chem., 239, 2220-2227.
[Matsuo 1958b] Matsuo, Y.; Greenberg, D.M. A crystalline enzyme that cleaves homoserine and cystathionine (1958), J. Biol. Chem., 234, 516-519.
[Bikel 1978] Bikel, I.; Pavlatos, T.N.; Livingston, D.M. Purification and subunit structure of mouse liver cystathionase (1978), Arch. Biochem. Biophys., 186, 168-174.
[Kanzaki 1986] Kanzaki, H.; Kobayashi, M.; Nagasawa, T.; Yamada, H. Synthesis of S-substituted L-homocysteine derivatives by cystathionine gamma-lyase of Streptomyces phaeochromogenes (1986), Agric. Biol. Chem., 50, 391-397.
[Smacchi 1998] Smacchi, E.; Gobbetti, M. Purification and characterization of cystathionine gamma-lyase from Lactobacillus fermentum DT41 (1998), FEMS Microbiol. Lett., 166, 197-202.
[Chu 1999] Chu, L.; Ebersole, J.L.; Kurzban, G.P.; Holt, S.C. Cystalysin, a 46-kDa L-cysteine desulfhydrase from Treponema denticola: biochemical and biophysical characterization (1999), Clin. Infect. Dis., 28, 442-450.
[Steegborn 1999] Steegborn, C.; Clausen, T.; Sondermann, P.; Jacob, U.; Worbs, M.; Marinkovic, S.; Huber, R.; Wahl, M.C. Kinetics and inhibition of recombinant human cystathionine gamma-lyase. Toward the rational control of transsulfuration (1999), J. Biol. Chem., 274, 12675-12684.
[Bruinenberg 1997] Bruinenberg, P.G.; de Roo, G.; Limsowtin, G.K.Y. Purification and characterization of cystathionine gamma-lyase from Lactococcus lactis subsp. cremonis SK11: possible role in flavor compound formation during cheese maturation (1997), Appl. Environ. Microbiol., 63, 561-566.
[Nagasawa 1984] Nagasawa, T.; Kanzaki, H.; Yamada, H. Cystathionine gamma-lyase of Streptomyces phaeochromogenes. The occurrence of cystathionine gamma-lyase in filamentous bacteria and its purification and characterization (1984), J. Biol. Chem., 259, 10393-10403.
[Yoshida 2002a] Yoshida, Y.; Negishi, M.; Amano, A.; Oho, T.; Nakano, Y. Differences in the betaC-S lyase activities of viridans group streptococci (2002), Biochem. Biophys. Res. Commun., 300, 55-60.
[Yamagata 2002] Yamagata, S.; Isaji, M.; Yamane, T.; Iwama, T. Substrate inhibition of L-cysteine alpha,beta-elimination reaction catalyzed by L-cystathionine gamma-lyase of Saccharomyces cerevisiae (2002), Biosci. Biotechnol. Biochem., 66, 2706-2709.
[Dobric 2000] Dobric, N.; Limsowtin, G.K.; Hillier, A.J.; Dudman, N.P.; Davidson, B.E. Identification and characterization of a cystathionine beta/gamma-lyase from Lactococcus lactis ssp. cremoris MG1363 (2000), FEMS Microbiol. Lett., 182, 249-254.
[Liu 2001] Liu, G.; Casqueiro, J.; Banuelos, O.; Cardoza, R.E.; Gutierrez, S.; Martin, J.F. Targeted inactivation of the mecB gene, encoding cystathionine-gamma-lyase, shows that the reverse transsulfuration pathway is required for high-level cephalosporin biosynthesis in Acremonium chrysogenum C10 but not for methionine induction of the cephalosporin genes (2001), J. Bacteriol., 183, 1765-1772.
[Yamagata 2003] Yamagata, S.; Yasugahira, T.; Okuda, Y.; Iwama, T. Conversion of the aminocrotonate intermediate limits the rate of gamma-elimination reaction catalyzed by L-cystathionine gamma-lyase of the yeast Saccharomyces cerevisiae (2003), J. Biochem., 134, 607-613.
[De Angelis 2002] De Angelis, M.; Curtin, A.C.; McSweeney, P.L.; Faccia, M.; Gobbetti, M. Lactobacillus reuteri DSM 20016: purification and characterization of a cystathionine gamma-lyase and use as adjunct starter in cheesemaking (2002), J. Dairy Res., 69, 255-267.
[Yoshida 2002b] Yoshida, Y.; Nakano, Y.; Amano, A.; Yoshimura, M.; Fukamachi, H.; Oho, T.; Koga, T. lcd from Streptococcus anginosus encodes a C-S lyase with alpha,beta-elimination activity that degrades L-cysteine (2002), Microbiology, 148, 3961-3970.
[Ishii 2004] Ishii, I.; Akahoshi, N.; Yu, X.N.; Kobayashi, Y.; Namekata, K.; Komaki, G.; Kimura, H. Murine cystathionine gamma-lyase: complete cDNA and genomic sequences, promoter activity, tissue distribution and developmental expression (2004), Biochem. J., 381, 113-123.
[Cellini 2005] Cellini, B.; Bertoldi, M.; Montioli, R.; Borri Voltattorni, C. Probing the role of Tyr 64 of Treponema denticola cystalysin by site-directed mutagenesis and kinetic studies (2005), Biochemistry, 44, 13970-13980.
[Okuno 2005] Okuno, T.; Motobayashi, S.; Ueno, H.; Nakamuro, K. Identification of mouse selenomethionine alpha,gamma-elimination enzyme: cystathionine gamma-lyase catalyzes its reaction to generate methylselenol (2005), Biol. Trace Elem. Res., 108, 245-257.
[Goto 2005] Goto, T.; Osada, Y.; Funatsu, H.; Sugiyama, H.; Takagi, S.; Mochizuki, A. Characterization of cystathionine g-lyase in the liver of rainbow trout Oncorhynchus mykiss (2005), Fish. Sci., 71, 245-247.
[Cellini 2004] Cellini, B.; Bertoldi, M.; Paiardini, A.; D'Aguanno, S.; Voltattorni, C.B. Site-directed mutagenesis provides insight into racemization and transamination of alanine catalyzed by Treponema denticola cystalysin (2004), J. Biol. Chem., 279, 36898-36905.
[Yang 2004] Yang, G.; Cao, K.; Wu, L.; Wang, R. Cystathionine gamma-lyase overexpression inhibits cell proliferation via a H2S-dependent modulation of ERK1/2 phosphorylation and p21Cip/WAK-1 (2004), J. Biol. Chem., 279, 49199-49205.
[Bloem 2004] Bloem, E.; Riemenschneider, A.; Volker, J.; Papenbrock, J.; Schmidt, A.; Salac, I.; Haneklaus, S.; Schnug, E. Sulphur supply and infection with Pyrenopeziza brassicae influence L-cysteine desulphydrase activity in Brassica napus L (2004), J. Exp. Bot., 55, 2305-2312.
[Hassan 2007] Hassan, S.S.; el-Baz, A.F.; Abd-Rabboh, H.S. A novel potentiometric biosensor for selective L-cysteine determination using L-cysteine-desulfhydrase producing Trichosporon jirovecii yeast cells coupled with sulfide electrode (2007), Anal. Chim. Acta, 602, 108-113.
[Akahoshi 2006] Akahoshi, N.; Izumi, T.; Ishizaki, Y.; Ishii, I. Differential induction of cystathionine gamma-lyase in the livers and kidneys of mouse dams during gestation and lactation (2006), Biol. Pharm. Bull., 29, 1799-1802.
[Gente 2007] Gente, S.; La Carbona, S.; Gueguen, M. Levels of cystathionine gamma lyase production by Geotrichum candidum in synthetic media and correlation with the presence of sulphur flavours in cheese (2007), Int. J. Food Microbiol., 114, 136-142.
[Pong 2007] Pong, W.W.; Stouracova, R.; Frank, N.; Kraus, J.P.; Eldred, W.D. Comparative localization of cystathionine beta-synthase and cystathionine gamma-lyase in retina: differences between amphibians and mammals (2007), J. Comp. Neurol., 505, 158-165.
[Diwakar 2007] Diwakar, L.; Ravindranath, V. Inhibition of cystathionine-gamma-lyase leads to loss of glutathione and aggravation of mitochondrial dysfunction mediated by excitatory amino acid in the CNS (2007), Neurochem. Int., 50, 418-426.
[Vermeij 1999] Vermeij, P.; Kertesz, M.A. Pathways of assimilative sulfur metabolism in Pseudomonas putida (1999), J. Bacteriol., 181, 5833-5837.
[Ngo 2008] Ngo, P.T.; Kim, J.K.; Kim, H.; Jung, J.; Ahn, Y.J.; Kim, J.G.; Lee, B.M.; Kang, H.W.; Kang, L.W. Expression, crystallization and preliminary X-ray crystallographic analysis of XometC, a cystathionine gamma-lyase-like protein from Xanthomonas oryzae pv. oryzae (2008), Acta Crystallogr. Sect. F, 64, 750-753.
[Olson 2008] Olson, K.R.; Healy, M.J.; Qin, Z.; Skovgaard, N.; Vulesevic, B.; Duff, D.W.; Whitfield, N.L.; Yang, G.; Wang, R.; Perry, S.F. Hydrogen sulfide as an oxygen sensor in trout gill chemoreceptors (2008), Am. J. Physiol. Regul. Integr. Comp. Physiol., 295, R669-R680.
[Perry 2009] Perry, S.F.; McNeill, B.; Elia, E.; Nagpal, A.; Vulesevic, B. Hydrogen sulfide stimulates catecholamine secretion in rainbow trout (Oncorhynchus mykiss) (2009), Am. J. Physiol. Regul. Integr. Comp. Physiol., 296, R133-R140.
[Wrobel 2008] Wrobel, M.; Lewandowska, I.; Bronowicka-Adamska, P.; Paszewski, A. The level of sulfane sulfur in the fungus Aspergillus nidulans wild type and mutant strains (2008), Amino Acids, 37, 565-571.
[Feng 2009] Feng, X.; Chen, Y.; Zhao, J.; Tang, C.; Jiang, Z.; Geng, B. Hydrogen sulfide from adipose tissue is a novel insulin resistance regulator (2009), Biochem. Biophys. Res. Commun., 380, 153-159.
[Zhu 2008] Zhu, W.; Lin, A.; Banerjee, R. Kinetic properties of polymorphic variants and pathogenic mutants in human cystathionine gamma-lyase (2008), Biochemistry, 47, 6226-6232.
[Bai 2008a] Bai, H.J.; Zhang, Z.M.; Yang, G.E.; Li, B.Z. Bioremediation of cadmium by growing Rhodobacter sphaeroides: kinetic characteristic and mechanism studies (2008), Biores. Technol., 99, 7716-7722.
[Wang 2008] Wang, Y.F.; Mainali, P.; Tang, C.S.; Shi, L.; Zhang, C.Y.; Yan, H.; Liu, X.Q.; DU, J.B. Effects of nitric oxide and hydrogen sulfide on the relaxation of pulmonary arteries in rats (2008), Chin. Med. Sci., 121, 420-423.
[Bai 2008b] Bai, H.J.; Zhang, Z.M.; Guo, Y.; Yang, G.E. Biosynthesis of cadmium sulfide nanoparticles by photosynthetic bacteria Rhodopseudomonas palustris (2008), Colloids Surf. B Biointerfaces, 70, 142-146.
[Hiraishi 2008] Hiraishi, H.; Miyake, T.; Ono, B. Transcriptional regulation of Saccharomyces cerevisiae CYS3 encoding cystathionine gamma-lyase (2008), Curr. Genet., 53, 225-234.
[Chen 2009] Chen, Y.H.; Wu, R.; Geng, B.; Qi, Y.F.; Wang, P.P.; Yao, W.Z.; Tang, C.S. Endogenous hydrogen sulfide reduces airway inflammation and remodeling in a rat model of asthma (2009), Cytokine, 45, 117-123.
[Bucci 2008] Bucci, M.; Mirone, V.; Di Lorenzo, A.; Vellecco, V.; Roviezzo, F.; Brancaleone, V.; Ciro, I.; Cirino, G. Hydrogen Sulphide Is Involved in Testosterone Vascular Effect (2008), Eur. Urol., 56, 378-383.
[Monjok 2008] Monjok, E.M.; Kulkarni, K.H.; Kouamou, G.; McKoy, M.; Opere, C.A.; Bongmba, O.N.; Njie, Y.F.; Ohia, S.E. Inhibitory action of hydrogen sulfide on muscarinic receptor-induced contraction of isolated porcine irides (2008), Exp. Eye Res., 87, 612-616.
[Sun 2009] Sun, Q.; Collins, R.; Huang, S.; Holmberg-Schiavone, L.; Anand, G.S.; Tan, C.H.; van-den-Berg, S.; Deng, L.W.; Moore, P.K.; Karlberg, T.; Sivaraman, J. Structural basis for the inhibition mechanism of human cystathionine {gamma}-lyase, an enzyme responsible for the production of H2S (2009), J. Biol. Chem., 284, 3076-3085.
[Linden 2008] Linden, D.R.; Sha, L.; Mazzone, A.; Stoltz, G.J.; Bernard, C.E.; Furne, J.K.; Levitt, M.D.; Farrugia, G.; Szurszewski, J.H. Production of the gaseous signal molecule hydrogen sulfide in mouse tissues (2008), J. Neurochem., 106, 1577-1585.
[Webb 2008] Webb, G.D.; Lim, L.H.; Oh, V.M.; Yeo, S.B.; Cheong, Y.P.; Ali, M.Y.; El Oakley, R.; Lee, C.N.; Wong, P.S.; Caleb, M.G.; Salto-Tellez, M.; Bhatia, M.; Chan, E.S.; Taylor, E.A.; Moore, P.K. Contractile and vasorelaxant effects of hydrogen sulfide and its biosynthesis in the human internal mammary artery (2008), J. Pharmacol. Exp. Ther., 324, 876-882.
[Wu 2009] Wu, L.; Yang, W.; Jia, X.; Yang, G.; Duridanova, D.; Cao, K.; Wang, R. Pancreatic islet overproduction of H2S and suppressed insulin release in Zucker diabetic rats (2009), Lab. Invest., 89, 59-67.
[Kulkarni 2009] Kulkarni, K.H.; Monjok, E.M.; Zeyssig, R.; Kouamou, G.; Bongmba, O.N.; Opere, C.A.; Njie, Y.F.; Ohia, S.E. Effect of hydrogen sulfide on sympathetic neurotransmission and catecholamine levels in isolated porcine iris-ciliary body (2009), Neurochem. Res., 34, 400-406.
[Lee 2008] Lee, A.T.; Shah, J.J.; Li, L.; Cheng, Y.; Moore, P.K.; Khanna, S. A nociceptive-intensity-dependent role for hydrogen sulphide in the formalin model of persistent inflammatory pain (2008), Neuroscience, 152, 89-96.
[Tamizhselvi 2008] Tamizhselvi, R.; Moore, P.K.; Bhatia, M. Inhibition of hydrogen sulfide synthesis attenuates chemokine production and protects mice against acute pancreatitis and associated lung injury (2008), Pancreas, 36, e24-e31.
[Patel 2009] Patel, P.; Vatish, M.; Heptinstall, J.; Wang, R.; Carson, R.J. The endogenous production of hydrogen sulphide in intrauterine tissues (2009), Reprod. Biol. Endocrinol., 7, 10.
[Farsi 2009] Farsi, A.; Lodha, P.H.; Skanes, J.E.; Los, H.; Kalidindi, N.; Aitken, S.M. Interconversion of a pair of active-site residues in Escherichia coli cystathionine gamma-synthase, E. coli cystathionine beta-lyase, and Saccharomyces cerevisiae cystathionine gamma-lyase and development of tools for the investigation of their mechanisms (2009), Biochem. Cell Biol., 87, 445-457.
[Chang 2010] Chang, T.; Untereiner, A.; Liu, J.; Wu L. Interaction of methylglyoxal and hydrogen sulfide in rat vascular smooth muscle cells (2010), Antioxid. Redox Signal., 12, 1093-1100.
[Li 2010] Li, Q.; Sun. B.; Wang, X.; Jin, Z.; Zhou, Y.; Dong, L.; Jiang, L.H.; Rong, W. A crucial role for hydrogen sulfide in oxygen sensing via modulating large conductance calcium-activated potassium channels (2010), Antioxid. Redox Signal., 12, 1179-1189.
[Bauer 2010] Bauer, C.C.; Boyle, J.P.; Porter, K.E., Peers, C. Modulation of Ca2+ signalling in human vascular endothelial cells by hydrogen sulfide (2010), Atherosclerosis, 209, 374-380.
[Mancardi 2009] Mancardi, D.; Penna, C.; Merlino, A.; Del Soldato, P.; Wink, D.A.; Pagliaro, P. Physiological and pharmacological features of the novel gasotransmitter: hydrogen sulfide (2009), Biochim. Biophys. Acta, 87, 864-872.
[Zhu 2010] Zhu, X.Y.; Liu, S.J.; Liu, Y.J.; Wang, S.; Ni, X. Glucocorticoids suppress cystathionine gamma-lyase expression and H2S production in lipopolysaccharide-treated macrophages (2010), Cell. Mol. Life Sci., 67, 1119-1132.
[Zhong 2009] Zhong, G.Z.; Yang, X.C.; Jia, L.P.; Chen, F.R.; Cui, M.. Inhibition of the cystathionine-gamma-lyase/hydrogen sulfide pathway in rat vascular smooth muscle cells by cobalt-60 gamma radiation (2009), Chin. Med. J., 122, 326-330.
[Ohia 2010] Ohia, S.E.; Opere, C.A.; Monjok, E.M.; Kouamou, G.; Leday, A.M.; Njie-Mbye, Y.F. Role of hydrogen sulfide production in inhibitory action of L-cysteine on isolated porcine irides (2010), Curr. Eye Res., 35, 402-407.
[Martin 2010] Martin, G.R.; McKnight, G.W.; Dicay, M.S.; Coffin, C.S.; Ferraz, J.G.; Wallace, J.L. Hydrogen sulphide synthesis in the rat and mouse gastrointestinal tract (2010), Dig. Liver Dis., 42, 103-109.
[Tripatara 2009] Tripatara, P.; Patel, N.S.; Brancaleone, V.; Renshaw, D.; Rocha, J.; Sepodes, B.; Mota-Filipe, H.; Perretti, M.; Thiemermann, C. Characterisation of cystathionine gamma-lyase/hydrogen sulphide pathway in ischaemia/reperfusion injury of the mouse kidney: an in vivo study (2009), Eur. J. Pharmacol., 606, 205-209.
[Li 2009] Li, X.; Jin, H.; Bin, G.; Wang, L.; Tang, C.; Du, J. Endogenous hydrogen sulfide regulates pulmonary artery collagen remodeling in rats with high pulmonary blood flow (2009), Exp. Biol. Med., 234, 504-512.
[Irmler 2009] Irmler, S.; Schäfer, H.; Beisert, B.; Rauhut, D.; Berthoud, H. Identification and characterization of a strain-dependent cystathionine beta/gamma-lyase in Lactobacillus casei potentially involved in cysteine biosynthesis (2009), FEMS Microbiol. Lett., 295, 67-76.
[Nishimura 2009] Nishimura, S.; Fukushima, O.; Ishikura, H.; Takahashi, T.; Matsunami, M.; Tsujiuchi, T.; Sekiguchi, F.; Naruse, M.; Kamanaka, Y.; Kawabata, A. Hydrogen sulfide as a novel mediator for pancreatic pain in rodents (2009), Gut, 58, 762-770.
[Chiku 2009] Chiku, T.; Padovani, D.; Zhu, W.; Singh, S.; Vitvitsky, V.; Banerjee, R. H2S biogenesis by human cystathionine gamma-lyase leads to the novel sulfur metabolites lanthionine and homolanthionine and is responsive to the grade of hyperhomocysteinemia (2009), J. Biol. Chem., 284, 11601-11612.
[Singh 2009] Singh, S.; Padovani, D.; Leslie, R.A.; Chiku, T.; Banerjee, R. Relative contributions of cystathionine beta-synthase and gamma-cystathionase to H2S biogenesis via alternative trans-sulfuration reactions (2009), J. Biol. Chem., 284, 22457-22466.
[Elsey 2010] Elsey, D.J.; Fowkes, R.C.; Baxter, G.F. L-cysteine stimulates hydrogen sulfide synthesis in myocardium associated with attenuation of ischemia-reperfusion injury (2010), J. Cardiovasc. Pharmacol. Ther., 15, 53-59.
[Wang 2009] Wang, Q., Liu, H.R., Mu, Q., Rose, P., Zhu, Y.Z. S-propargyl-cysteine protects both adult rat hearts and neonatal cardiomyocytes from ischemia/hypoxia injury: the contribution of the hydrogen sulfide-mediated pathway (2009), J. Cardiovasc. Pharmacol., 54, 139-146.
[Stipanuk 2010] Stipanuk, M.H.; Ueki, I. Dealing with methionine/homocysteine sulfur: cysteine metabolism to taurine and inorganic sulfur (2010), J. Inherit. Metab. Dis., 34, 17-32.
[Huang 2009] Huang, S.; Chua, J.H.; Yew, W.S.; Sivaraman, J.; Moore, P.K.; Tan, C.H.; Deng, L.W. Site-directed mutagenesis on human cystathionine-gamma-lyase reveals insights into the modulation of H2S production (2009), J. Mol. Biol., 396, 708-718.
[Gadalla 2010] Gadalla, M.M.; Snyder, S.H. Hydrogen sulfide as a gasotransmitter (2010), J. Neurochem., 113, 14-26.
[Xia 2009] Xia, M.; Chen, L.; Muh, R.W.; Li, P.L.; Li, N. Production and actions of hydrogen sulfide, a novel gaseous bioactive substance, in the kidneys (2009), J. Pharmacol. Exp. Ther., 329, 1056-1062.
[Srilatha 2009] Srilatha, B.; Hu, L.; Adaikan, G.P.; Moore, P.K. Initial characterization of hydrogen sulfide effects in female sexual function (2009), J. Sex Med., 6, 1875-1884.
[Kang 2009] Kang, K.; Zhao, M.; Jiang, H.; Tan, G.; Pan, S.; Sun, X. Role of hydrogen sulfide in hepatic ischemia-reperfusion-induced injury in rats (2009), Liver Transpl., 15, 1306-1314.
[Lee 2009a] Lee, S.M.; Hwang, B.J.; Kim, Y.; Lee, H.S. The cmaR gene of Corynebacterium ammoniagenes performs a novel regulatory role in the metabolism of sulfur-containing amino acids (2009), Microbiology, 155, 1878-1889.
[Kraus 2009] Kraus, J.P.; Hasek, J.; Kozich, V.; Collard, R.; Venezia, S.; Janosíková, B.; Wang, J.; Stabler, S.P.; Allen, R.; Jakobs, C.; Finn, C.T.; Chien, Y.H.; Hwu, W.L.; Hegele, R.A.; Mudd, S.H. Cystathionine gamma-lyase: Clinical, metabolic, genetic, and structural studies (2009), Mol. Genet. Metab., 97, 250-259.
[Perna 2009] Perna, A.F.; Luciano, M.G.; Ingrosso, D.; Pulzella, P.; Sepe, I.; Lanza, D.; Violetti, E.; Capasso, R.; Lombardi, C.; De Santo, N.G. Hydrogen sulphide-generating pathways in haemodialysis patients: a study on relevant metabolites and transcriptional regulation of genes encoding for key enzymes (2009), Nephrol. Dial. Transplant., 24, 3756-3763.
[Lee 2009b] Lee, M.; Schwab, C.; Yu, S.; McGeer, E.; McGeer, P.L. Astrocytes produce the antiinflammatory and neuroprotective agent hydrogen sulfide (2009), Neurobiol. Aging, 30, 1523-1534.
[Kandil 2010] Kandil, S., Brennan, L., McBean, G.J. Glutathione depletion causes a JNK and p38MAPK-mediated increase in expression of cystathionine-gamma-lyase and upregulation of the transsulfuration pathway in C6 glioma cells (2010), Neurochem. Int., 56, 611-619.
[Alvarez 2009] Alvarez, C.; Calo, L.; Romero, L.C.; Garcํa, I.; Gotor, C. An O-acetylserine(thiol)lyase homolog with L-cysteine desulfhydrase activity regulates cysteine homeostasis in Arabidopsis (2009), Plant Physiol., 152, 656-669.
[d’Emmanuele di Villa Bianca 2009] d’Emmanuele di Villa Bianca, R.; Sorrentino, R.; Maffia, P.; Mirone, V.; Imbimbo, C.; Fusco, F.; De Palma, R.; Ignarro, L.J.; Cirino, G. Hydrogen sulfide as a mediator of human corpus cavernosum smooth-muscle relaxation (2009), Proc. Natl. Acad. Sci. USA, 106, 4513-4518.
[Taniguchi 2009] Taniguchi, E.; Matsunami, M.; Kimura, T.; Yonezawa, D.; Ishiki, T.; Sekiguchi, F.; Nishikawa, H.,; Maeda, Y.; Ishikura, H.; Kawabata, A. Rhodanese, but not cystathionine-gamma-lyase, is associated with dextran sulfate sodium-evoked colitis in mice: a sign of impaired colonic sulfide detoxification? (2009), Toxicology, 264, 96-103.
[Knoll 2011] Knoll, C.; du Toit, M.; Schnell, S.; Rauhut, D.; Irmler, S. Cloning and characterisation of a cystathionine beta/gamma-lyase from two Oenococcus oeni oenological strains (2011), Appl. Microbiol. Biotechnol., 89, 1051-1060.
[Bridges 2012] Bridges, C.C.; Krasnikov, B.F.; Joshee, L.; Pinto, J.T.; Hallen, A.; Li, J.; Zalups, R.K.; Cooper, A.J. New insights into the metabolism of organomercury compounds: mercury-containing cysteine S-conjugates are substrates of human glutamine transaminase K and potent inactivators of cystathionine gamma-lyase (2012), Arch. Biochem. Biophys., 517, 20-29.
[Jin 2011] Jin, Z.; Shen, J.; Qiao, Z.; Yang, G.; Wang, R.; Pei, Y. Hydrogen sulfide improves drought resistance in Arabidopsis thaliana (2011), Biochem. Biophys. Res. Commun., 414, 481-486.
[Hopwood 2014] Hopwood, E.M.; Ahmed, D.; Aitken, S.M. A role for glutamate-333 of Saccharomyces cerevisiae cystathionine gamma-lyase as a determinant of specificity (2014), Biochim. Biophys. Acta, 1844, 465-472.
[Reveal 2012] Reveal, B.S.; Paietta, J.V. Analysis of the sulfur-regulated control of the cystathionine gamma-lyase gene of Neurospora crassa (2012), BMC Res. Notes, 5, 339.
[Asimakopoulou 2013] Asimakopoulou, A.; Panopoulos, P.; Chasapis, C.T.; Coletta, C.; Zhou, Z.; Cirino, G.; Giannis, A.; Szabo, C.; Spyroulias, G.A.; Papapetropoulos, A. Selectivity of commonly used pharmacological inhibitors for cystathionine beta synthase (CBS) and cystathionine gamma lyase (CSE) (2013), Br. J. Pharmacol., 169, 922-932.
[Manna 2014] Manna, P.; Gungor, N.; McVie, R.; Jain, S.K. Decreased cystathionine-gamma-lyase (CSE) activity in livers of type 1 diabetic rats and peripheral blood mononuclear cells (PBMC) of type 1 diabetic patients (2014), J. Biol. Chem., 289, 11767-11778.
[Giordana 2014] Giordana, L.; Mantilla, B.S.; Santana, M.; Silber, A.M.; Nowicki, C. Cystathionine gamma-lyase, an enzyme related to the reverse transsulfuration pathway, is functional in Leishmania spp. (2014), J. Eukaryot. Microbiol., 61, 204-213.
[Chernyshev 2014] Chernyshev, A.; Kotsyuba, E. Cystathionine beta-synthase and cystathionine gamma-lyase in tissues of the nemertean Cerebratulus marginatus Renier, 1804 (nemertea) (2014), Russ. J. Mar. Biol., 40, 53-58.
[Bhattacharjee 2017] Bhattacharjee, A.; Sinha, A.; Ratia, K.; Yin, L.; Delgado-Rivera, L.; Petukhov, P.A.; Thatcher, G.R.J.; Wardrop, D.J. 2-Arylidene hydrazinecarbodithioates as potent, selective inhibitors of cystathionine gamma-lyase (CSE) (2017), ACS Med. Chem. Lett., 8, 1241-1245 .
[Leucker 2017] Leucker, T.M.; Nomura, Y.; Kim, J.H.; Bhatta, A.; Wang, V.; Wecker, A.; Jandu, S.; Santhanam, L.; Berkowitz, D.; Romer, L.; Pandey, D. Cystathionine gamma-lyase protects vascular endothelium a role for inhibition of histone deacetylase 6 (2017), Am. J. Physiol. Heart Circ. Physiol., 312, H711-H720 .
[El-Sayed 2015a] El-Sayed, A.S.; Abdel-Azeim, S.; Ibrahim, H.M.; Yassin, M.A.; Abdel-Ghany, S.E.; Esener, S.; Ali, G.S. Biochemical stability and molecular dynamic characterization of Aspergillus fumigatus cystathionine gamma-lyase in response to various reaction effectors (2015), Enzyme Microb. Technol., 81, 31-46 .
[Maresi 2018] Maresi, E.; Janson, G.; Fruncillo, S.; Paiardini, A.; Vallone, R.; Dominici, P.; Astegno, A. Functional characterization and structure-guided mutational analysis of the transsulfuration enzyme cystathionine gamma-lyase from Toxoplasma gondii (2018), Int. J. Mol. Sci., 19, 2111 .
[El-Sayed 2015b] El-Sayed, A.S.; Yassin, M.A.; Khalaf, S.A.; El-Batrik, M.; Ali, G.S.; Esener, S. Biochemical and pharmacokinetic properties of PEGylated cystathionine gamma-lyase from Aspergillus carneus KF723837 (2015), J. Mol. Microbiol. Biotechnol., 25, 301-310 .
[Nandi 2017] Nandi, S.; Mishra, P. H2S and homocysteine control a novel feedback regulation of cystathionine beta synthase and cystathionine gamma lyase in cardiomyocytes (2017), Sci. Rep., 7, 3639 .
[Araki 2023] Araki, S.; Takata, T.; Ono, K.; Sawa, T.; Kasamatsu, S.; Ihara, H.; Kumagai, Y.; Akaike, T.; Watanabe, Y.; Tsuchiya, Y. Cystathionine gamma-lyase self-inactivates by polysulfidation during cystine metabolism (2023), Int. J. Mol. Sci., 24, 9982.
[Yao 2022] Yao, S.; Wei, C.; Lin, H.; Zhang, P.; Liu, Y.; Deng, Y.; Huang, Q.; Xie, B. Cystathionine gamma-lyase regulate psilocybin biosynthesis in Gymnopilus dilepis mushroom via amino acid metabolism pathways (2022), J. Fungi (Basel), 8, 870.